9-(9Z-octadecenoyloxy)-octadecanoate + H2O = 9-hydroxy-octadecanoate + (9Z)-octadecenoate + H(+)
Rhea reaction RHEA:52048

Left side:
- 9-(9Z-octadecenoyloxy)-octadecanoate [9-[(9Z)-octadecenoyloxy]octadecanoate]: CHEBI:136282; formula C36H67O4, charge -1; SMILES CCCCCCCC/C=C\CCCCCCCC(=O)OC(CCCCCCCCC)CCCCCCCC(=O)[O-]
- H2O [water]: CHEBI:15377; formula H2O, charge 0; SMILES O
Right side:
- 9-hydroxy-octadecanoate [9-hydroxyoctadecanoate]: CHEBI:136286; formula C18H35O3, charge -1; SMILES CCCCCCCCCC(O)CCCCCCCC(=O)[O-]
- (9Z)-octadecenoate [oleate]: CHEBI:30823; formula C18H33O2, charge -1; SMILES CCCCCCCC/C=C\CCCCCCCC(=O)[O-]
- H(+) [hydron]: CHEBI:15378; formula H, charge 1; SMILES [H+]
Reaction SMILES (left to right): CCCCCCCC/C=C\CCCCCCCC(=O)OC(CCCCCCCCC)CCCCCCCC(=O)[O-].[H]O[H]>>CCCCCCCCCC(O)CCCCCCCC(=O)[O-].CCCCCCCC/C=C\CCCCCCCC(=O)[O-].[H+]
Status: approved, chemically balanced.
Gene Ontology function: GO:0120573 FAHFA hydrolase activity

Enzymes curated in Swiss-Prot (10 proteins, 5 organisms):
- Homo sapiens (Human): CEL, Bile salt-activated lipase (P19835; physiological direction left-to-right; experimental; PMID:27509211); ADTRP, Androgen-dependent TFPI-regulating protein (Q96IZ2; physiological direction left-to-right; experimental; PMID:27018888); AIG1, Androgen-induced gene 1 protein (Q9NVV5; physiological direction left-to-right; experimental; PMID:27018888)
- Mus musculus (Mouse): Cel, Bile salt-activated lipase (Q64285; physiological direction left-to-right; experimental; PMID:27509211); Adtrp, Androgen-dependent TFPI-regulating protein (Q8C138; physiological direction left-to-right; by similarity); Aig1, Androgen-induced gene 1 protein (Q9D8B1; physiological direction left-to-right; by similarity)
- Bos taurus (Bovine): CEL, Bile salt-activated lipase (P30122; physiological direction left-to-right; by similarity)
- Mesocricetus auratus (Golden hamster): ADTRP, Androgen-dependent TFPI-regulating protein (Q60534; physiological direction left-to-right; by similarity)
- Rattus norvegicus (Rat): Cel, Bile salt-activated lipase (P07882; physiological direction left-to-right; by similarity); Adtrp, Androgen-dependent TFPI-regulating protein (Q5M828; physiological direction left-to-right; by similarity)

Literature: PMID:27018888, PMID:27509211
